Organism: Homo sapiens
Source: TRRUST v2
Content: regulatory links found by sentence-based text mining and checked by hand

Targets, direction not stated (1):
- MYC (MYC proto-oncogene, bHLH transcription factor): PMID 20493879

Transcription factor: TBL1X (transducin beta like 1 X-linked)
